A biochemical reaction

Equation:
dTDP-D-fucose + NADP+ <=> dTDP-4-oxo-6-deoxy-D-glucose + NADPH + H+

Compounds:
* NADPH (C00005, C21H30N7O17P3)
* NADP+ (C00006, C21H29N7O17P3)
* H+ (C00080, H)
* dTDP-D-fucose (C07277, C16H26N2O15P2)
* dTDP-4-oxo-6-deoxy-D-glucose (C11907, C16H24N2O15P2)

Substrate-product pairs:
* NADPH / NADP+ (RC00001)
* dTDP-D-fucose / dTDP-4-oxo-6-deoxy-D-glucose (RC00182)

Pathways:
* Polyketide sugar unit biosynthesis (map00523)
* Biosynthesis of various nucleotide sugars (map00541)
* Metabolic pathways (map01100)
* Biosynthesis of secondary metabolites (map01110)
* Biosynthesis of nucleotide sugars (map01250)

Modules:
* dTDP-D-Fucf biosynthesis, Glc-1P => dTDP-D-Fucf (M01027)

Name of this reaction: dTDP-4-keto-6-deoxyglucose reductase
KEGG reaction R05687

Enzymes:
* dTDP-4-dehydro-6-deoxyglucose reductase (EC 1.1.1.266)

Orthologs:
* dTDP-4-dehydro-6-deoxyglucose reductase (fcd, K13306)

Cross-references:
* RHEA: 36582 36586
